# stage V sporulation protein AE
KEGG ortholog K06407
Symbol: spoVAE

Functional classification
KEGG Orthology (KO) > Not Included in Pathway or Brite > Unclassified: signaling and cellular processes > Cell growth

Genes in model organisms
Bacillus subtilis subsp. subtilis 168: spoVAEA, spoVAEB

References
Vepachedu VR and Setlow P. Analysis of interactions between nutrient germinant receptors and SpoVA proteins of Bacillus subtilis spores. FEMS Microbiol Lett 274:42-7 (2007) PMID:17573930
